Text mining of the figure suggests these Homo sapiens genes: NTS, RHO, CTNNB1, CDH1, APC, GRB2

Caption: A diagram was generated to display the speculated signaling network downstream NTR1 and the interaction among a series of molecules regulating the activation of the Wnt/β-catenin pathway. The interaction of NTS and NTR1 induces the activation of Ras-dependent mitogen-activated protein kinase (MAPK) downstream cascades and the NF-κB pathway which promotes the production of Wnt proteins. Enhanced Wnt signaling causes the recruitment of dishevelled protein to block GSK3β-mediated phosphorylation of β-catenin, whose ubiquitin-dependent degradation in the proteasome increases β-catenin accumulates and transports to the nucleus, subsequently induces cellular responses via forming a complex with Lefs/TcFs. The transcription of Snail is upregulated by β-catenin-Lefs/Tcfs complex and the degradation of Snail is suppressed by attenuated GSK3β activity, which increased the expression of Snail in plasma and then inhibits E-cadherin expression by binding to E-box in the promoter of E-cadherin gene. Therefore, HCC cells displayed characteristic EMT features, including decreasing expression of E-cadherin and accumulation of β-catenin in cytoplasm.
Paper: NTS/NTR1 co-expression enhances epithelial-to-mesenchymal transition and promotes tumor metastasis by activating the Wnt/β-catenin signaling pathway in hepatocellular carcinoma. Yingnan Ye, et al. Oncotarget. 2016 Oct 25;7(43):70303-70322. PMC5342554, F8
Pathway figure: NTS/NTR1 co-expression enhances epithelial-to-mesenchymal transition and promotes tumor metastasis by activating the Wnt/Beta-catenin signaling pathway in hepatocellular carcinoma
